PurR regulon
Bacillus subtilis subsp. subtilis str. 168, RegPrecise 3

Biological process: Purine metabolism
Effector: 5-phosphoribosyl 1-pyrophosphate
Regulator family: PurR
Regulator locus tag: BSU00470
Regulog: PurR - Bacillales
Regulator type: Transcription factor
Regulation mode: repressor
Size: 24 genes in 10 operons
Method: comparative genomics reconstruction; positions are relative to the first gene's start codon

Regulated operons:
- xpt-pbuX. Site: AAATACGAATGATA-(16)-TAAAGTTCGGGAAT at -279 (score 8.6). Genes: xpt (BSU22070): Xanthine phosphoribosyltransferase (EC 2.4.2.22); pbuX (BSU22060): Xanthine permease.
- pbuG. Site: TATTACGAACAAAA-(16)-TATTGTTCGCTTTT at -320 (score 8.9). Genes: pbuG (BSU06370): Hypoxanthine/guanine permease PbuG.
- nusB-folD. Site: AAATCCGAATAATC-(16)-AAATATTCGGTAAT at -149 (score 9). Genes: nusB (BSU24320): Transcription termination factor; folD (BSU24310): Methylenetetrahydrofolate dehydrogenase (NADP+) (EC 1.5.1.5) / Methenyltetrahydrofolate cyclohydrolase (EC 3.5.4.9).
- purR-yabJ. Site: AAATCCGTATGTTA-(16)-AAATATTCGGATTT at -57 (score 9.2). Genes: purR (BSU00470): Transcriptional repressor of the purine biosinthesis, PurR family; yabJ (BSU00480): Translation initiation inhibitor, yjgF family.
- purA. Site: GGAAGCGAACGAAT-(17)-TAATGTTCGGATTT at -128 (score 8.2). Genes: purA (BSU40420): Adenylosuccinate synthetase (EC 6.3.4.4).
- guaC. Site: TAAGGCGAACATTT-(16)-AAATATTCGTTTTT at -57 (score 9.2). Genes: guaC (BSU32130): GMP reductase (EC 1.7.1.7).
- glyA. Site: AATTCCGAACTTTA-(17)-TAATATTCGTTTTT at -159 (score 9.2). Genes: glyA (BSU36900): Serine hydroxymethyltransferase (EC 2.1.2.1).
- pbuO. Site: TAAAACGAATAATA-(17)-AAACGTTCGTAATT at -55 (score 9.2). Genes: pbuO (BSU29990): Xanthine/uracil/thiamine/ascorbate permease family protein.
- purE-purK-purB-purC-purS-purQ-purL-purF-purL-purN-purH-purD. Site: AAACACGAACATTA-(16)-TATCGTTCGATAAT at -323 (score 9). Genes: purE (BSU06420): Phosphoribosylaminoimidazole carboxylase catalytic subunit (EC 4.1.1.21); purK (BSU06430): Phosphoribosylaminoimidazole carboxylase ATPase subunit (EC 4.1.1.21); purB (BSU06440): Adenylosuccinate lyase (EC 4.3.2.2); purC (BSU06450): Phosphoribosylaminoimidazole-succinocarboxamide synthase (EC 6.3.2.6); purS (BSU06460): Phosphoribosylformylglycinamidine synthase, PurS subunit (EC 6.3.5.3); purQ (BSU06470): Phosphoribosylformylglycinamidine synthase, glutamine amidotransferase subunit (EC 6.3.5.3); purL (BSU06480): Phosphoribosylformylglycinamidine synthase, synthetase subunit (EC 6.3.5.3); purF (BSU06490): Amidophosphoribosyltransferase (EC 2.4.2.14); purL (BSU06500): Phosphoribosylformylglycinamidine synthase, synthetase subunit (EC 6.3.5.3); purN (BSU06510): Phosphoribosylglycinamide formyltransferase (EC 2.1.2.2); purH (BSU06520): IMP cyclohydrolase (EC 3.5.4.10) / Phosphoribosylaminoimidazolecarboxamide formyltransferase (EC 2.1.2.3); purD (BSU06530): Phosphoribosylamine--glycine ligase (EC 6.3.4.13).
- steT. Sites: AAACACGAACTTTG-(17)-TTTTATTCGTTTAT at -206 (score 8.6); AAATCAGAAAATTT-(17)-TAAAATAGGGTTTA at -103 (score 6.7). Genes: steT (BSU12860): Serine/threonine exchanger SteT.
